SynGO synapse annotation of IL1RAPL1
Organism: Homo sapiens
Type: Gene Ontology causal activity model
Rationale: 17/11/2017 Pim Fig.5: "RhoGAP2 increases the number of synapses and the accumulation of endogenous synaptic proteins." Fig.6: "The IL1RAPL1/PTPδ complex recruits RhoGAP2 to synapses." Fig.7: "Dendritic spine number and morphology of hippocampal neurons are regulated by RhoGAP2.". Experimental description: RhoGDI 2 was over-expressed in rat hippocampal neurons Literal form M&M "Cell culture, transfection, staining and quantification of primary rat hippocampal neurons Low-density hippocampal neuronal cultures were prepared from E18-E19 rat hippocampi as previously described with minor modifications" 7/6/2017 Pim - Species of the over-expressed protein is traced back to **human** species via mRNA accession number AF284435 in PMID:20096586. literal: "Original, full-length cDNA construct of IL1RAPL1 was obtained by J. Sims (Amgen) (AF284435, aa 1-696). "
Gene products: IL1RAPL1

Annotated activities:
1. activity of IL1RAPL1 [PMID 21926414]
   part of: regulation of postsynapse organization (occurs in glutamatergic synapse (part of hippocampal formation)) [PMID 21926414]